UDP-4-keto-pyranose (cpd15578) in ModelSEED biochemistry

formula C14H18N2O16P2, charge -2, mass 532.0

BiGG udpLa4o

Formed in:
- NAD + UDPglucuronate <=> NADH + CO2 + UDP-4-keto-pyranose (rxn09351)
Consumed in:
- L-Glutamate + UDP-4-keto-pyranose <=> 2-Oxoglutarate + uridine 5''-diphospho- (rxn09354)